Possible Homo sapiens genes, matched automatically to the figure's text: MAPK8IP2, LITAF, MAPK8IP1

Caption: Coumarin biosynthetic pathway in plants. Simple coumarins, coumarin (1), umbelliferone (2), esculetin (3), and scopoletin (4) have modifications in their benzene ring. They are biosynthesized from the phenylpropanoid pathway via ortho-hydroxylation of cinnamate (10), p-coumarate (11), caffeate (12), and ferulate (13), respectively. The ortho-positions are shown by red arrows. Oxygen atoms introduced by ortho-hydroxylation are also highlighted in red. The ortho-hydroxylases from Arabidopsis (AtF6′H1), Ruta graveolens (RgC2′H), and Ipomoea batatas (Ib1 and Ib2) were functionally analyzed. AtF6′H1 and Ib1 catalyze ortho-hydroxylation of feruloyl-CoA (15), whereas RgC2′H and Ib2 were capable of reacting to both feruloyl-CoA (15) and p-coumaroyl-CoA (14) as the substrates. After hydroxylation, trans/cis isomerization and lactonization occur, resulting in the production of their respective coumarins. Umbelliferone (2) is a key intermediate of prenylcoumarin biosynthesis, from which furanocoumarins and pyranocoumarins (examples: psoralen and xanthyletin, respectively) are derived. No report has described cloning and functional analysis of the hydroxylases that introduce an ortho-hydroxy group to cinnamate and caffeate to form coumarin (1) and esculetin (3), respectively (hashed arrows). Coumarins substituted in the pyrone ring are thought to be derived from different pathways.
Paper: 2-Oxoglutarate-dependent dioxygenases in the biosynthesis of simple coumarins. Bun-Ichi Shimizu. Front Plant Sci. 2014;5:549. PMC4217350, F1
Pathway figure: Coumarin biosynthetic pathway in plants
